EC 1.1.1.35: 3-hydroxyacyl-CoA dehydrogenase

Reaction catalysed:
- a (3S)-3-hydroxyacyl-CoA + NAD(+) = a 3-oxoacyl-CoA + NADH + H(+)
Other names: beta-hydroxyacyl dehydrogenase; beta-keto-reductase
Comments:
- Also oxidizes S-3-hydroxyacyl-N-acylthioethanolamine and S-3-hydroxyacylhydrolipoate.
- Some enzymes act, more slowly, with NADP(+).
- Broad specificity to acyl chain-length (cf. EC 1.1.1.211).
Class: Oxidoreductases (EC 1.-.-.-) > Acting on the CH-OH group of donors (EC 1.1.-.-) > With NAD(+) or NADP(+) as acceptor (EC 1.1.1.-)
Rhea reactions: a (3S)-3-hydroxyacyl-CoA + NAD(+) = a 3-oxoacyl-CoA + NADH + H(+) (RHEA:22432)
Pathways recorded on its proteins:
- Lipid metabolism; fatty acid beta-oxidation (220)
- Amino-acid degradation; L-isoleucine degradation (4)
- Steroid metabolism (4)
- Lipid metabolism; bile acid biosynthesis (4)
- Lipid metabolism; butanoate metabolism (1)

Swiss-Prot proteins (226 in 145 organisms):
- Acinetobacter baumannii (strain AB0057): fadB (B7I3P1)
- Acinetobacter baumannii (strain AB307-0294): fadB (B7H1I0)
- Acinetobacter baumannii (strain ACICU): fadB (B2I2J9)
- Acinetobacter baumannii (strain AYE): fadB (B0VE45)
- Acinetobacter baumannii (strain SDF): fadB (B0VLX4)
- Acinetobacter baylyi (strain ATCC 33305 / BD413 / ADP1): fadB (Q6FF68)
- Aeromonas hydrophila subsp. hydrophila (strain ATCC 7966 / DSM 30187 / BCRC 13018 / CCUG 14551 / JCM 1027 / KCTC 2358 / NCIMB 9240 / NCTC 8049): fadB (A0KEL1)
- Aeromonas salmonicida (strain A449): fadB (A4STF2)
- Aliivibrio fischeri (strain ATCC 700601 / ES114) (Vibrio fischeri): fadB (Q5E8X6), fadJ (Q5E3U1)
- Aliivibrio fischeri (strain MJ11) (Vibrio fischeri): fadB (B5FEW8)
- Aliivibrio salmonicida (strain LFI1238) (Vibrio salmonicida (strain LFI1238)): fadB (B6EGU2)
- Arabidopsis thaliana (Mouse-ear cress): AIM1 (Q9ZPI6), MFP2 (Q9ZPI5)
- Bacillus subtilis (strain 168): fadN (O32178)
- Bos taurus (Bovine): HSD17B10 (O02691)
- Brassica napus (Rape): O49809
- Caenorhabditis elegans: F54C8.1 (P34439), B0272.3 (P41938)
- Cavia porcellus (Guinea pig): EHHADH (P55100)
- Citrobacter koseri (strain ATCC BAA-895 / CDC 4225-83 / SGSC4696): fadB (A8ACZ4), fadJ (A8ADP2)
- Colwellia psychrerythraea (strain 34H / ATCC BAA-681) (Vibrio psychroerythus): fadB (Q489W3)
- Cronobacter sakazakii (strain ATCC BAA-894) (Enterobacter sakazakii): fadB (A7MQP0), fadJ (A7MH81)
- Cucumis sativus (Cucumber): Q39659
- Danio rerio (Zebrafish) (Brachydanio rerio): ehhadh (Q6NYL3)
- Deinococcus radiodurans (strain ATCC 13939 / DSM 20539 / JCM 16871 / CCUG 27074 / LMG 4051 / NBRC 15346 / NCIMB 9279 / VKM B-1422 / R1): DR_2477 (P83589)
- Dictyostelium discoideum (Social amoeba): mfeA (Q9NKW1)
- Drosophila melanogaster (Fruit fly): scu (O18404)
- Ectopseudomonas mendocina (strain ymp) (Pseudomonas mendocina): fadB (A4XSM8)
- Ectopseudomonas oleovorans (Pseudomonas oleovorans): fadB (Q93Q12)
- Enterobacter cloacae: fadB (Q9F0Y7)
- Enterobacter sp. (strain 638): fadB (A4WFX4), fadJ (A4WCW6)
- Escherichia coli (strain 55989 / EAEC): fadB (B7L9A7), fadJ (B7LBJ5)
- Escherichia coli (strain ATCC 8739 / DSM 1576 / NBRC 3972 / NCIMB 8545 / WDCM 00012 / Crooks): fadB (B1IW61), fadJ (B1IXA5)
- Escherichia coli (strain K12 / DH10B): fadB (B1XAK8), fadJ (B1X9L4)
- Escherichia coli (strain K12 / MC4100 / BW2952): fadB (C5A020), fadJ (C4ZVN2)
- Escherichia coli (strain K12): fadB (P21177), fadJ (P77399)
- Escherichia coli (strain SE11): fadB (B6I4I6), fadJ (B6I6Q4)
- Escherichia coli (strain SMS-3-5 / SECEC): fadB (B1LM32), fadJ (B1LME7)
- Escherichia coli (strain UTI89 / UPEC): fadB (Q1R466), fadJ (Q1R972)
- Escherichia coli O127:H6 (strain E2348/69 / EPEC): fadB (B7UNH4), fadJ (B7UFZ8)
- Escherichia coli O139:H28 (strain E24377A / ETEC): fadB (A7ZU51), fadJ (A7ZPF8)
- Escherichia coli O157:H7: fadB (Q8X8I2), fadJ (Q8XCP2)
- Escherichia coli O157:H7 (strain EC4115 / EHEC): fadB (B5YY93), fadJ (B5YXY4)
- Escherichia coli O17:K52:H18 (strain UMN026 / ExPEC): fadB (B7NFE7), fadJ (B7N5V2)
- Escherichia coli O1:K1 / APEC: fadJ (A1ADI8)
- Escherichia coli O45:K1 (strain S88 / ExPEC): fadB (B7MHD1), fadJ (B7MGV7)
- Escherichia coli O6:H1 (strain CFT073 / ATCC 700928 / UPEC): fadB (Q8FBI2), fadJ (Q8FFG4)
- Escherichia coli O6:K15:H31 (strain 536 / UPEC): fadB (Q0TAL0), fadJ (Q0TFA6)
- Escherichia coli O7:K1 (strain IAI39 / ExPEC): fadB (B7NV20), fadJ (B7NP24)
- Escherichia coli O8 (strain IAI1): fadB (B7M649), fadJ (B7M6M2)
- Escherichia coli O81 (strain ED1a): fadB (B7N2F2), fadJ (B7MY16)
- Escherichia coli O9:H4 (strain HS): fadB (A8A6V1), fadJ (A8A2L0)
- Escherichia fergusonii (strain ATCC 35469 / DSM 13698 / CCUG 18766 / IAM 14443 / JCM 21226 / LMG 7866 / NBRC 102419 / NCTC 12128 / CDC 0568-73): fadB (B7LTY9), fadJ (B7LLD0)
- Homo sapiens (Human): EHHADH (Q08426), HSD17B10 (Q99714), HADH (Q16836)
- Idiomarina loihiensis (strain ATCC BAA-735 / DSM 15497 / L2-TR): fadB (Q5QXH7), fadJ (Q5QXM1)
- Klebsiella pneumoniae subsp. pneumoniae (strain ATCC 700721 / MGH 78578): fadB (A6TGM4), fadJ (A6TC19)
- Klebsiella variicola (strain 342) (Klebsiella pneumoniae): fadB (B5XYH0), fadJ (B5XVW2)
- Mus musculus (Mouse): Ehhadh (Q9DBM2), Hsd17b10 (O08756), Hadh (Q61425)
- Oryza sativa subsp. japonica (Rice): MFP (Q8W1L6)
- Pectobacterium atrosepticum (strain SCRI 1043 / ATCC BAA-672) (Erwinia carotovora subsp. atroseptica): fadB (Q6DAP5), fadJ (Q6D2L7)
- Pectobacterium carotovorum subsp. carotovorum (strain PC1): fadJ (C6DAL7)
- Photobacterium profundum (strain SS9): fadB (Q6LW06), fadJ (Q6LTK3)
- Photorhabdus laumondii subsp. laumondii (strain DSM 15139 / CIP 105565 / TT01) (Photorhabdus luminescens subsp. laumondii): fadB (Q7MZ92), fadJ (Q7N288)
- Pongo abelii (Sumatran orangutan) (Pongo pygmaeus abelii): EHHADH (Q5R5M8)
- Pseudomonas aeruginosa (strain ATCC 15692 / DSM 22644 / CIP 104116 / JCM 14847 / LMG 12228 / 1C / PRS 101 / PAO1): fadB (Q9HZJ2)
- Pseudomonas aeruginosa (strain LESB58): fadB (B7UYR6)
- Pseudomonas aeruginosa (strain UCBPP-PA14): fadB (Q02PH8)
- Pseudomonas entomophila (strain DSM 28517 / CCUG 61470 / CECT 7985 / L48): fadB (Q1I7D4)
- Pseudomonas fluorescens (strain ATCC BAA-477 / NRRL B-23932 / Pf-5): fadB (Q4KFC4)
- Pseudomonas fluorescens (strain Pf0-1): fadB (Q3K9D8)
- Pseudomonas fluorescens (strain SBW25): fadB (C3K613)
- Pseudomonas fragi: fadB (P28793)
- Pseudomonas paraeruginosa (strain DSM 24068 / PA7) (Pseudomonas aeruginosa (strain PA7)): fadB (A6V382)
- Pseudomonas putida (Arthrobacter siderocapsulatus): fadB (Q9AHY3)
- Pseudomonas putida (strain ATCC 47054 / DSM 6125 / CFBP 8728 / NCIMB 11950 / KT2440): fadB (Q88L02)
- Pseudomonas putida (strain ATCC 700007 / DSM 6899 / JCM 31910 / BCRC 17059 / LMG 24140 / F1): fadB (A5W6H0)
- Pseudomonas putida (strain GB-1): fadB (B0KH74)
- Pseudomonas putida (strain W619): fadB (B1J5A5)
- Pseudomonas savastanoi pv. phaseolicola (strain 1448A / Race 6) (Pseudomonas syringae pv. phaseolicola (strain 1448A / Race 6)): fadB (Q48GW3)
- Pseudomonas syringae pv. syringae (strain B728a): fadB (Q4ZRA0)
- Pseudomonas syringae pv. tomato (strain ATCC BAA-871 / DC3000): fadB (Q87ZB2)
- Psychrobacter arcticus (strain DSM 17307 / VKM B-2377 / 273-4): fadB (Q4FQC6)
- Psychrobacter cryohalolentis (strain ATCC BAA-1226 / DSM 17306 / VKM B-2378 / K5): fadB (Q1Q8J9)
- Psychrobacter sp. (strain PRwf-1): fadB (A5WH99)
- Rattus norvegicus (Rat): Ehhadh (P07896), Hsd17b10 (O70351), Hadh (Q9WVK7)
- Rickettsia felis (strain ATCC VR-1525 / URRWXCal2) (Rickettsia azadi): RF_0890 (Q4UL32)
- Rickettsia prowazekii (strain Madrid E): RP560 (Q9ZCZ1)
- Rickettsia typhi (strain ATCC VR-144 / Wilmington): RT0547 (Q68WH7)
- Salmonella agona (strain SL483): fadB (B5EZW0), fadJ (B5EZR9)
- Salmonella choleraesuis (strain SC-B67): fadB (Q57HM6), fadJ (Q57LW6)
- Salmonella dublin (strain CT_02021853): fadJ (B5FPN1)
- Salmonella enteritidis PT4 (strain P125109): fadB (B5QW85), fadJ (B5R3R9)
- Salmonella gallinarum (strain 287/91 / NCTC 13346): fadB (B5RFL6), fadJ (B5RCL3)
- Salmonella heidelberg (strain SL476): fadJ (B4TCA8)
- Salmonella newport (strain SL254): fadB (B4SZ85), fadJ (B4SZR0)
- Salmonella paratyphi A (strain AKU_12601): fadB (B5BIZ0), fadJ (B5BBA1)
- Salmonella paratyphi A (strain ATCC 9150 / SARB42): fadB (Q5PKQ2), fadJ (Q5PCX6)
- Salmonella paratyphi B (strain ATCC BAA-1250 / SPB7): fadB (A9MYB0), fadJ (A9N453)
- Salmonella schwarzengrund (strain CVM19633): fadB (B4TNZ1), fadJ (B4TQC2)
- Salmonella typhi: fadB (Q8Z3C6), fadJ (Q8Z4Z0)
- Salmonella typhimurium (strain LT2 / SGSC1412 / ATCC 700720): fadB (Q9L6L5), fadJ (Q8ZNA7)
- Serratia proteamaculans (strain 568): fadB (A8G8D1), fadJ (A8GH86)
- Shewanella amazonensis (strain ATCC BAA-1098 / SB2B): fadB (A1S1I8), fadJ (A1S7L6)
- Shewanella baltica (strain OS155 / ATCC BAA-1091): fadB (A3CYJ4), fadJ (A3D684)
- Shewanella baltica (strain OS185): fadB (A6WHA0), fadJ (A6WQ25)
- Shewanella baltica (strain OS195): fadB (A9KU91)
- Shewanella baltica (strain OS223): fadB (B8E3R3)
- Shewanella frigidimarina (strain NCIMB 400): fadB (Q08A39), fadJ (Q07ZP8)
- Shewanella halifaxensis (strain HAW-EB4): fadB (B0TLB9), fadJ (B0TL21)
- Shewanella loihica (strain ATCC BAA-1088 / PV-4): fadB (A3Q8U4), fadJ (A3QFP3)
- Shewanella oneidensis (strain ATCC 700550 / JCM 31522 / CIP 106686 / LMG 19005 / NCIMB 14063 / MR-1): fadB (Q8EKR9), fadJ (Q8ECP7)
- Shewanella pealeana (strain ATCC 700345 / ANG-SQ1): fadB (A8GYG0)
- Shewanella piezotolerans (strain WP3 / JCM 13877): fadB (B8CH91)
- Shewanella putrefaciens (strain CN-32 / ATCC BAA-453): fadB (A4Y1B6), fadJ (A4Y897)
- Shewanella sediminis (strain HAW-EB3): fadB (A8FP63)
- Shewanella sp. (strain ANA-3): fadB (A0KR50), fadJ (A0KV76)
- Shewanella sp. (strain MR-4): fadB (Q0HPB7), fadJ (Q0HKD1)
- Shewanella sp. (strain MR-7): fadB (Q0I0T3), fadJ (Q0HWN3)
- Shewanella sp. (strain W3-18-1): fadB (A1RDW6), fadJ (A1RI92)
- Shewanella woodyi (strain ATCC 51908 / MS32): fadB (B1KCZ3)
- Shigella boydii serotype 18 (strain CDC 3083-94 / BS512): fadB (B2TVJ5), fadJ (B2TWV4)
- Shigella boydii serotype 4 (strain Sb227): fadJ (Q31YB7)
- Shigella dysenteriae serotype 1 (strain Sd197): fadB (Q32A21), fadJ (Q32DJ4)
- Shigella flexneri: fadB (Q83PG1), fadJ (Q83QQ0)
- Shigella flexneri serotype 5b (strain 8401): fadB (Q0SZ36), fadJ (Q0T2E6)
- Shigella sonnei (strain Ss046): fadB (Q3YVC1), fadJ (Q3YZM2)
- Stutzerimonas stutzeri (strain A1501) (Pseudomonas stutzeri): fadB (A4VKA3)
- Sus scrofa (Pig): HADH (P00348)
- Syntrophomonas wolfei subsp. wolfei (strain DSM 2245B / Goettingen): Swol_1935 (Q0AVM2)
- Vibrio atlanticus (strain LGP32) (Vibrio splendidus (strain Mel32)): fadB (B7VGL4)
- Vibrio campbellii (strain ATCC BAA-1116): fadB (A7N1D2), fadJ (A7MS61)
- Vibrio cholerae serotype O1 (strain ATCC 39315 / El Tor Inaba N16961): fadB (Q9KNI1), fadJ (Q9KT58)
- Vibrio cholerae serotype O1 (strain ATCC 39541 / Classical Ogawa 395 / O395): fadB (A5F465), fadJ (A5F2P2)
- Vibrio cholerae serotype O1 (strain M66-2): fadB (C3LSI3)
- Vibrio parahaemolyticus serotype O3:K6 (strain RIMD 2210633): fadB (Q87TN9), fadJ (Q87MM3)
- Vibrio vulnificus (strain CMCP6): fadB (Q8DDK6), fadJ (Q8DB47)
- Vibrio vulnificus (strain YJ016): fadB (Q7MQH9), fadJ (Q7MIS5)
- Yersinia enterocolitica serotype O:8 / biotype 1B (strain NCTC 13174 / 8081): fadB (A1JIG4), fadJ (A1JK30)
- Yersinia pestis: fadB (Q8ZAN0), fadJ (Q8ZD45)
- Yersinia pestis (strain Pestoides F): fadB (A4TR27), fadJ (A4TM82)
- Yersinia pestis bv. Antiqua (strain Angola): fadB (A9R754)
- Yersinia pestis bv. Antiqua (strain Antiqua): fadB (Q1C2C4), fadJ (Q1C660)
- Yersinia pestis bv. Antiqua (strain Nepal516): fadB (Q1CN99), fadJ (Q1CHK2)
- Yersinia pseudotuberculosis serotype I (strain IP32953): fadB (Q66FR8), fadJ (Q668V1)
- Yersinia pseudotuberculosis serotype IB (strain PB1/+): fadB (B2K0Z6)
- Yersinia pseudotuberculosis serotype O:1b (strain IP 31758): fadB (A7FDF2), fadJ (A7FGK1)
- Yersinia pseudotuberculosis serotype O:3 (strain YPIII): fadB (B1JP63)
